Tolylacetate
KEGG compound C01963
Also called: p-Cresyl acetate; p-Tolyacetate

Properties:
* Formula: C9H10O2
* Exact mass: 150.0681
* Mol weight: 150.1745

Cross-references:
* CAS: 140-39-6
* PubChem: 5064
* ChEBI: 9627
* NIKKAJI: J3.631E
